Pathway figure: Immunometabolism in biofilm infection: lessons from cancer
Paper: Immunometabolism in biofilm infection: lessons from cancer. Rasoul Mirzaei, et al. Mol Med. 2022;28:10. PMC8800364, F7
Text mining of the figure suggests these Homo sapiens genes: CD36, STAT3, STAT6, PPARA, TNF

Caption: Macrophages and their metabolic changes can change their inflammatory status to a biofilm infection. In planktonic infections, macrophages encounter pathogen-associated molecular patterns (PAMPs) that favor aerobic glycolysis to provide tricarboxylic acid (TCA) cycle intermediates required for proinflammatory effector mechanisms. In contrast, macrophages are polarized towards an anti-inflammatory state in biofilm infections. Although most of the factors involved in this process are unknown, it is predicted that biofilm infections will bias macrophages towards OXPHOS and several receptors such as IL-4R, IL-13R, IL-10R, and CD36 which are associated with anti-inflammatory cytokines (e.g., IL-10 and TGF-β) might be involved. The metabolic gradients of nutrients and oxygen present in the tissue microenvironment also influence macrophages' anti- versus pro-inflammatory states (Yamada and Kielian ). G6P, glucose-6-phosphate; IDH, isocitrate dehydrogenase; iNOS, inducible nitric oxide synthase; PPP, pentose phosphate pathway; SDH, succinate dehydrogenase
